# Formate dehydrogenase Z complex
Organism: Escherichia coli K-12
Complex Portal accession: CPX-6029
Also called: Formate dehydrogenase-O; FDH-O; FdoGHI complex; Formate:quinone oxidoreductase complex
Assembly: Heterononamer

Formate:quinone oxidoreductase involved in electron transport during both aerobic and anaerobic respiration. Constitutively expressed, potentially allowing the cell to rapidly take advantage of changing growth conditions.

Properties: MW approximately 510 kDa. Contains at least 11 redox centers aligned in a single chain. Electrons are passed from formate dehydrogenase-Z (Fdh-Z) complex to nitrate reductase (NarGHI, CPX-1974) complex via a quinone-quinol (hydroquinone) redox reaction. The molybdopterin cofactor Mo-bisMGD receives electrons from formate, passes them down a Fe-S cluster chain to the periplasmic heme, from there to the cytoplasmic heme from where it is transferred to quinone on fdoI. Quinol transports the electrons to the NarGHI complex. The collaboration of these two complexes contributes to the proton motive force: electrons are ultimately donated to Fdh-Z by formate in the periplasm, transported to the cytoplasm and accepted by nitrate. Hydrogen ions are transported in the opposite direction: Quinone is reduced to quinol by cytoplasmic protons which are in turn released into the periplasm when quinol is oxidized to quinone. Can use ubiquinone or menaquinon interchangeably.

Gene Ontology: membrane (GO:0016020); heme oxidation (GO:0006788); electron transfer activity (GO:0009055); formate dehydrogenase complex (GO:0009326); formate dehydrogenase (quinone) activity (GO:0036397); formate oxidation (GO:0015944); anaerobic electron transport chain (GO:0019645)

Components:
- menaquinone (CHEBI:16374), 1 copy
- heme (CHEBI:30413), 6 copies
- tetra-mu3-sulfido-tetrairon(0) (CHEBI:33725), 15 copies
- Mo(=O)-bis(molybdopterin guanine dinucleotide)(4-) (CHEBI:60539), 3 copies
- fdoH (Formate dehydrogenase-O iron-sulfur subunit, UniProt P0AAJ5), 3 copies
- fdoI (Formate dehydrogenase, cytochrome b556(fdo) subunit, UniProt P0AEL0), 3 copies
- fdoG (Formate dehydrogenase-O major subunit, UniProt P32176), 3 copies

EC: 1.17.1.9
Rhea reactions: RHEA:15985
Evidence: biological system reconstruction evidence based on paralogy evidence used in manual assertion (ECO:0005546)
References: PMID 1504073